EC 3.1.26.5: ribonuclease P (part 2 of 2)

Class: Hydrolases (EC 3.-.-.-) > Acting on ester bonds (EC 3.1.-.-) > Endoribonucleases producing 5'-phosphomonoesters (EC 3.1.26.-)
Reaction catalysed:
- Endonucleolytic cleavage of RNA, removing 5'-extranucleotides from tRNA precursor
Comments:
- The enzyme, which is found in archaea, bacteria and eukaryotes, is essential for tRNA processing.
- It generates 5'-termini or mature tRNA molecules.
- The enzyme from most sources has been shown to have an RNA chain and a one or more polypeptide chains, but since the RNA chain can act alone as a catalyst in vitro the enzyme should be considered to be a ribozyme.
- Human mitochondrial RNase P has been shown to be a protein that does not require RNA for activity. Spinach chloroplast RNase P has also been shown to function without an RNA component.
Cofactors recorded on its proteins: Zn(2+) (43), Mg(2+) (8), Mn(2+) (6)

- Methanoregula boonei (strain DSM 21154 / JCM 14090 / 6A8): rnp4 (A7I9J3)
- Methanosarcina acetivorans (strain ATCC 35395 / DSM 2834 / JCM 12185 / C2A): MA_0963 (Q8TS42), rnp1 (Q8TRT9), rnp2 (Q8TPX3), rnp3 (Q8TPX2), rnp4 (Q8TTY5)
- Methanosarcina barkeri (strain Fusaro / DSM 804): Mbar_A1861 (Q46BE1), rnp1 (Q46GA3), rnp2 (Q469M7), rnp3 (Q469M8), rnp4 (Q46D07)
- Methanosarcina mazei (strain ATCC BAA-159 / DSM 3647 / Goe1 / Go1 / JCM 11833 / OCM 88) (Methanosarcina frisia): MM_2077 (Q8PV94), rnp1 (Q8PV42), rnp2 (Q8PTU2), rnp3 (Q8PTU3), rnp4 (Q8PWM8)
- Methanosphaera stadtmanae (strain ATCC 43021 / DSM 3091 / JCM 11832 / MCB-3): rnp1 (Q2NFW5), rnp4 (Q2NGR3)
- Methanosphaerula palustris (strain ATCC BAA-1556 / DSM 19958 / E1-9c): rnp2 (B8GEZ4), rnp4 (B8GET9)
- Methanospirillum hungatei JF-1 (strain ATCC 27890 / DSM 864 / NBRC 100397 / JF-1): rnp4 (Q2FTK3)
- Methanothermobacter thermautotrophicus (strain ATCC 29096 / DSM 1053 / JCM 10044 / NBRC 100330 / Delta H) (Methanobacterium thermoautotrophicum): MTH_243 (O26345), rnp1 (O26119), rnp2 (O26783), rnp3 (O26784), rnp4 (O27655)
- Methanothrix thermoacetophila (strain DSM 6194 / JCM 14653 / NBRC 101360 / PT) (Methanosaeta thermophila): Mthe_0938 (A0B7Q2)
- Methylacidiphilum infernorum (isolate V4) (Methylokorus infernorum (strain V4)): Minf_0007 (B3DWH2)
- Methylococcus capsulatus (strain ATCC 33009 / NCIMB 11132 / Bath): rnpA (Q602M8)
- Micrococcus luteus (Micrococcus lysodeikticus): rnpA (P21172)
- Micrococcus luteus (strain ATCC 4698 / DSM 20030 / JCM 1464 / CCM 169 / CCUG 5858 / IAM 1056 / NBRC 3333 / NCIMB 9278 / NCTC 2665 / VKM Ac-2230) (Micrococcus lysodeikticus): rnpA (C5C7X2)
- Microcystis aeruginosa (strain NIES-843 / IAM M-2473): rnpA (B0JN62)
- Mus musculus (Mouse): Prorp (Q8JZY4)
- Mycobacterium avium (strain 104): rnpA (A0QND4)
- Mycobacterium bovis (strain ATCC BAA-935 / AF2122/97): rnpA (P0A5X9)
- Mycobacterium leprae (strain Br4923): rnpA (B8ZTN6)
- Mycobacterium leprae (strain TN): rnpA (P46610)
- Mycobacterium marinum (strain ATCC BAA-535 / M): rnpA (B2HNT8)
- Mycobacterium sp. (strain JLS): rnpA (A3Q8S4)
- Mycobacterium sp. (strain KMS): rnpA (A1U8R8)
- Mycobacterium sp. (strain MCS): rnpA (Q1B0S2)
- Mycobacterium tuberculosis (strain ATCC 25618 / H37Rv): rnpA (P9WGZ3)
- Mycobacterium tuberculosis (strain CDC 1551 / Oshkosh): rnpA (P9WGZ2)
- Mycobacterium ulcerans (strain Agy99): rnpA (A0PX70)
- Mycobacteroides abscessus (strain ATCC 19977 / DSM 44196 / CCUG 20993 / CIP 104536 / JCM 13569 / NCTC 13031 / TMC 1543 / L948) (Mycobacterium abscessus): rnpA (B1MN96)
- Mycolicibacterium gilvum (strain PYR-GCK) (Mycobacterium gilvum (strain PYR-GCK)): rnpA (A4T4T3)
- Mycolicibacterium paratuberculosis (strain ATCC BAA-968 / K-10) (Mycobacterium paratuberculosis): rnpA (Q9L7L9)
- Mycolicibacterium vanbaalenii (strain DSM 7251 / JCM 13017 / BCRC 16820 / KCTC 9966 / NRRL B-24157 / PYR-1) (Mycobacterium vanbaalenii): rnpA (A1TI29)
- Mycoplasma capricolum subsp. capricolum (strain California kid / ATCC 27343 / NCTC 10154): rnpA (P43039)
- Mycoplasma mobile (strain ATCC 43663 / 163K / NCTC 11711) (Mesomycoplasma mobile): rnpA (Q6KH14)
- Mycoplasma mycoides subsp. mycoides SC (strain CCUG 32753 / NCTC 10114 / PG1): rnpA (Q6MRS3)
- Mycoplasmoides genitalium (strain ATCC 33530 / DSM 19775 / NCTC 10195 / G37) (Mycoplasma genitalium): rnpA (P47703)
- Mycoplasmoides pneumoniae (strain ATCC 29342 / M129 / Subtype 1) (Mycoplasma pneumoniae): rnpA (P75111)
- Mycoplasmopsis pulmonis (strain UAB CTIP) (Mycoplasma pulmonis): rnpA (Q98R57)
- Mycoplasmopsis synoviae (strain 53) (Mycoplasma synoviae): rnpA (Q4A5G4)
- Natranaerobius thermophilus (strain ATCC BAA-1301 / DSM 18059 / JW/NM-WN-LF): rnpA (B2A474)
- Natronomonas pharaonis (strain ATCC 35678 / DSM 2160 / CIP 103997 / JCM 8858 / NBRC 14720 / NCIMB 2260 / Gabara) (Halobacterium pharaonis): rnp2 (Q3IPJ2), rnp3 (Q3IPJ7)
- Neisseria gonorrhoeae (strain ATCC 700825 / FA 1090): rnpA (Q5F4W3)
- Neisseria gonorrhoeae (strain NCCP11945): rnpA (B4RJJ5)
- Neisseria meningitidis serogroup A / serotype 4A (strain DSM 15465 / Z2491): rnpA (Q9JW46)
- Neisseria meningitidis serogroup B (strain ATCC BAA-335 / MC58): rnpA (Q9JXS6)
- Neisseria meningitidis serogroup C / serotype 2a (strain ATCC 700532 / DSM 15464 / FAM18): rnpA (A1KS00)
- Nitratiruptor sp. (strain SB155-2): rnpA (A6Q3D2)
- Nitrosococcus oceani (strain ATCC 19707 / BCRC 17464 / JCM 30415 / NCIMB 11848 / C-107): Noc_1414 (Q3JB93), rnpA (Q3J6L7)
- Nitrosomonas europaea (strain ATCC 19718 / CIP 103999 / KCTC 2705 / NBRC 14298): rnpA (Q82X99)
- Nitrosomonas eutropha (strain DSM 101675 / C91 / Nm57): rnpA (Q0AE58)
- Nitrosopumilus maritimus (strain SCM1): rnp1 (A9A5I7)
- Nocardia farcinica (strain IFM 10152): rnpA (Q5YMR7)
- Nocardioides sp. (strain ATCC BAA-499 / JS614): rnpA (A1SQV9)
- Nostoc punctiforme (strain ATCC 29133 / PCC 73102): rnpA (B2J0Q5)
- Nostoc sp. (strain PCC 7120 / SAG 25.82 / UTEX 2576): rnpA (Q8YRN1)
- Oceanobacillus iheyensis (strain DSM 14371 / CIP 107618 / JCM 11309 / KCTC 3954 / HTE831): rnpA (Q8EKU0)
- Oenococcus oeni (strain ATCC BAA-331 / PSU-1): rnpA (Q04CX7)
- Oleidesulfovibrio alaskensis (strain ATCC BAA-1058 / DSM 17464 / G20) (Desulfovibrio alaskensis): rnpA (Q30YQ3)
- Onion yellows phytoplasma (strain OY-M): rnpA (Q6YQX5)
- Paraburkholderia xenovorans (strain LB400): rnpA (Q13SH2)
- Parafrankia sp. (strain EAN1pec): rnpA (A8L8W2)
- Paramagnetospirillum magneticum (strain ATCC 700264 / AMB-1) (Magnetospirillum magneticum): rnpA (Q2VZ17)
- Parasynechococcus marenigrum (strain WH8102): rnpA (Q7U524)
- Pasteurella multocida (strain Pm70): rnpA (P57915)
- Pectobacterium atrosepticum (strain SCRI 1043 / ATCC BAA-672) (Erwinia carotovora subsp. atroseptica): rnpA (Q6CYR1)
- Pediococcus pentosaceus (strain ATCC 25745 / CCUG 21536 / LMG 10740 / 183-1w): rnpA (Q03D57)
- Pelotomaculum thermopropionicum (strain DSM 13744 / JCM 10971 / SI): rnpA (A5CY49)
- Petrotoga mobilis (strain DSM 10674 / SJ95): rnpA (A9BJC4)
- Photobacterium profundum (strain SS9): rnpA (Q6LW54)
- Photorhabdus laumondii subsp. laumondii (strain DSM 15139 / CIP 105565 / TT01) (Photorhabdus luminescens subsp. laumondii): rnpA (Q7M7H7)
- Phytoplasma australiense: rnpA (B1VAN7)
- Picosynechococcus sp. (strain ATCC 27264 / PCC 7002 / PR-6) (Agmenellum quadruplicatum): rnpA (B1XJD2)
- Picrophilus torridus (strain ATCC 700027 / DSM 9790 / JCM 10055 / NBRC 100828 / KAW 2/3): rnp4 (Q6KZ41)
- Porphyromonas gingivalis (strain ATCC 33277 / DSM 20709 / CIP 103683 / JCM 12257 / NCTC 11834 / 2561): rnpA (B2RHI3)
- Porphyromonas gingivalis (strain ATCC BAA-308 / W83): rnpA (Q7MXI4)
- Prochlorococcus marinus (strain AS9601): rnpA (A2BSA0)
- Prochlorococcus marinus (strain MIT 9211): rnpA (A9BBJ0)
- Prochlorococcus marinus (strain MIT 9215): rnpA (A8G5Y2)
- Prochlorococcus marinus (strain MIT 9301): rnpA (A3PE33)
- Prochlorococcus marinus (strain MIT 9303): rnpA (A2C7A3)
- Prochlorococcus marinus (strain MIT 9312): rnpA (Q319V1)
- Prochlorococcus marinus (strain MIT 9313): rnpA (Q7V612)
- Prochlorococcus marinus (strain MIT 9515): rnpA (A2BXQ2)
- Prochlorococcus marinus (strain NATL1A): rnpA (A2C405)
- Prochlorococcus marinus (strain NATL2A): rnpA (Q46JN4)
- Prochlorococcus marinus (strain SARG / CCMP1375 / SS120): rnpA (Q7TVA1)
- Proteus mirabilis: rnpA (P22835)
- Proteus mirabilis (strain HI4320): rnpA (B4F0U3)
- Pseudanabaena sp. (strain PCC 6903): rnpA (O86449)
- Pseudarthrobacter chlorophenolicus (strain ATCC 700700 / DSM 12829 / CIP 107037 / JCM 12360 / KCTC 9906 / NCIMB 13794 / A6) (Arthrobacter chlorophenolicus): rnpA (B8H8Z3)
- Pseudoalteromonas atlantica (strain T6c / ATCC BAA-1087): rnpA (Q15MS5)
- Pseudoalteromonas translucida (strain TAC 125): rnpA (Q3IK52)
- Pseudomonas aeruginosa (strain ATCC 15692 / DSM 22644 / CIP 104116 / JCM 14847 / LMG 12228 / 1C / PRS 101 / PAO1): rnpA (Q9HT05)
- Pseudomonas aeruginosa (strain LESB58): rnpA (B7V7A6)
- Pseudomonas aeruginosa (strain UCBPP-PA14): rnpA (Q02DD9)
- Pseudomonas entomophila (strain DSM 28517 / CCUG 61470 / CECT 7985 / L48): rnpA (Q1I2H2)
- Pseudomonas fluorescens (strain Pf0-1): rnpA (Q3K426)
- Pseudomonas paraeruginosa (strain DSM 24068 / PA7) (Pseudomonas aeruginosa (strain PA7)): rnpA (A6VF46)
- Pseudomonas putida (Arthrobacter siderocapsulatus): rnpA (P0A168)
- Pseudomonas putida (strain ATCC 47054 / DSM 6125 / CFBP 8728 / NCIMB 11950 / KT2440): rnpA (P0A167)
- Pseudomonas putida (strain ATCC 700007 / DSM 6899 / JCM 31910 / BCRC 17059 / LMG 24140 / F1): rnpA (A5WBB9)
- Pseudomonas putida (strain GB-1): rnpA (B0KEU7)
- Pseudomonas savastanoi pv. phaseolicola (strain 1448A / Race 6) (Pseudomonas syringae pv. phaseolicola (strain 1448A / Race 6)): rnpA (Q48BF0)
- Pseudomonas syringae pv. tomato (strain ATCC BAA-871 / DC3000): rnpA (Q87TR9)
- Psychrobacter sp. (strain PRwf-1): rnpA (A5WI39)
- Psychromonas ingrahamii (strain DSM 17664 / CCUG 51855 / 37): rnpA (A1T0M7)
- Pyrococcus abyssi (strain GE5 / Orsay): PYRAB03930 (Q9V1N4), rnp1 (Q9V1U4), rnp2 (Q9V0V4), rnp3 (Q9UXX7), rnp4 (Q9V166)
- Pyrococcus furiosus (strain ATCC 43587 / DSM 3638 / JCM 8422 / Vc1): PF1880 (Q8TH04), rnp1 (Q8U007), rnp2 (Q8U151), rnp3 (Q8TZS0), rnp4 (Q8U0H6)
- Pyrococcus horikoshii (strain ATCC 700860 / DSM 12428 / JCM 9974 / NBRC 100139 / OT-3): PH1839 (O59517), rnp1 (O59425), rnp2 (O59150), rnp3 (O59543), rnp4 (O59248)
- Ralstonia pickettii (strain 12J): rnpA (B2U822)
- Rattus norvegicus (Rat): Prorp (B5DF07)
- Rhizobium johnstonii (strain DSM 114642 / LMG 32736 / 3841) (Rhizobium leguminosarum bv. viciae): rnpA (Q1MM57)
- Rhizobium meliloti (strain 1021) (Ensifer meliloti) (Sinorhizobium meliloti): rnpA (Q92SF4)
- Rhodococcus erythropolis (strain PR4 / NBRC 100887): rnpA (C0ZVP7)
- Rhodococcus jostii (strain RHA1): rnpA (Q0SAG9)
- Rhodococcus opacus (strain B4): rnpA (C1B7S5)
- Rhodopirellula baltica (strain DSM 10527 / NCIMB 13988 / SH1): rnpA (Q7UNR1)
- Rickettsia africae (strain ESF-5): rnpA (C3PP52)
- Rickettsia akari (strain Hartford): rnpA (A8GP91)
- Rickettsia bellii (strain OSU 85-389): rnpA (A8GVL0)
- Rickettsia bellii (strain RML369-C): rnpA (Q1RI66)
- Rickettsia canadensis (strain McKiel): rnpA (A8EY59)
- Rickettsia conorii (strain ATCC VR-613 / Malish 7): rnpA (Q92H35)
- Rickettsia felis (strain ATCC VR-1525 / URRWXCal2) (Rickettsia azadi): rnpA (Q4UML0)
- Rickettsia peacockii (strain Rustic): rnpA (C4K1K8)
- Rickettsia prowazekii (strain Madrid E): rnpA (Q9ZCU8)
- Rickettsia rickettsii (strain Iowa): rnpA (B0BUJ2)
- Rickettsia rickettsii (strain Sheila Smith): rnpA (A8GT00)
- Rickettsia typhi (strain ATCC VR-144 / Wilmington): rnpA (Q68WC8)
- Rippkaea orientalis (strain PCC 8801 / RF-1) (Cyanothece sp. (strain PCC 8801)): rnpA (B7K5U5)
- Roseiflexus castenholzii (strain DSM 13941 / HLO8): rnpA (A7NJ53)
- Roseiflexus sp. (strain RS-1): rnpA (A5V0B3)
- Ruegeria pomeroyi (strain ATCC 700808 / DSM 15171 / DSS-3) (Silicibacter pomeroyi): rnpA (Q5LW06)
- Saccharolobus islandicus (strain L.S.2.15 / Lassen #1) (Sulfolobus islandicus): rnp2 (C3MQ42), rnp4 (C3MJB8)
- Saccharolobus islandicus (strain M.14.25 / Kamchatka #1) (Sulfolobus islandicus): rnp2 (C3MVG0), rnp4 (C3MTQ0)
- Saccharolobus islandicus (strain M.16.27) (Sulfolobus islandicus): rnp2 (C3N5Q9), rnp4 (C3MZY6)
- Saccharolobus islandicus (strain M.16.4 / Kamchatka #3) (Sulfolobus islandicus): rnp2 (C4KHD8), rnp4 (C4KJF8)
- Saccharolobus islandicus (strain Y.G.57.14 / Yellowstone #1) (Sulfolobus islandicus): rnp2 (C3NEC5), rnp4 (C3N7W8)
- Saccharolobus islandicus (strain Y.N.15.51 / Yellowstone #2) (Sulfolobus islandicus): rnp2 (C3NHC7), rnp4 (C3NJ74)
- Saccharolobus solfataricus (strain ATCC 35092 / DSM 1617 / JCM 11322 / P2) (Sulfolobus solfataricus): rnp1 (P60833), rnp2 (Q9UXC7), rnp4 (Q97WJ1)
- Saccharomyces cerevisiae (strain ATCC 204508 / S288c) (Baker's yeast): POP1 (P41812), POP5 (P28005), POP6 (P53218), POP7 (P38291), POP8 (P38208), RPM2 (Q02773), RPP1 (P38786), RPR2 (P40571)
- Saccharophagus degradans (strain 2-40 / ATCC 43961 / DSM 17024): rnpA (Q21DF8)
- Salinispora arenicola (strain CNS-205): rnpA (A8LXK4)
- Salinispora tropica (strain ATCC BAA-916 / DSM 44818 / JCM 13857 / NBRC 105044 / CNB-440): rnpA (A4XDK4)
- Salmonella agona (strain SL483): rnpA (B5EYX4)
- Salmonella arizonae (strain ATCC BAA-731 / CDC346-86 / RSK2980): rnpA (A9MJT8)
- Salmonella dublin (strain CT_02021853): rnpA (B5FN12)
- Salmonella enteritidis PT4 (strain P125109): rnpA (B5QUQ2)
- Salmonella gallinarum (strain 287/91 / NCTC 13346): rnpA (B5RFY5)
- Salmonella heidelberg (strain SL476): rnpA (B4TAV1)
- Salmonella newport (strain SL254): rnpA (B4SYB0)
- Salmonella paratyphi A (strain AKU_12601): rnpA (B5BIL6)
- Salmonella paratyphi A (strain ATCC 9150 / SARB42): rnpA (Q5PKU4)
- Salmonella schwarzengrund (strain CVM19633): rnpA (B4TN09)
- Salmonella typhi: rnpA (P66687)
- Salmonella typhimurium (strain LT2 / SGSC1412 / ATCC 700720): rnpA (P66686)
- Schizosaccharomyces pombe (strain 972 / ATCC 24843) (Fission yeast): SPCC830.09c (Q9UU90), pop7 (O94251), pop8 (Q7Z996), pop1 (Q9UTA4), SPBC1703.01c (Q9P7W9), rpp1 (P87120), rpr2 (Q9Y813)
- Serratia proteamaculans (strain 568): rnpA (A8G7Q0)
- Shewanella amazonensis (strain ATCC BAA-1098 / SB2B): rnpA (A1S1G7)
- Shewanella baltica (strain OS155 / ATCC BAA-1091): rnpA (A3DAT0)
- Shewanella baltica (strain OS185): rnpA (A6WUK6)
- Shewanella baltica (strain OS195): rnpA (A9KX22)
- Shewanella baltica (strain OS223): rnpA (B8EDW7)
- Shewanella denitrificans (strain OS217 / ATCC BAA-1090 / DSM 15013): rnpA (Q12HM6)
- Shewanella frigidimarina (strain NCIMB 400): rnpA (Q07VS4)
- Shewanella oneidensis (strain ATCC 700550 / JCM 31522 / CIP 106686 / LMG 19005 / NCIMB 14063 / MR-1): rnpA (Q8EKT4)
- Shewanella putrefaciens (strain CN-32 / ATCC BAA-453): rnpA (A4YCM4)
- Shewanella sp. (strain ANA-3): rnpA (A0KR34)
- Shewanella sp. (strain MR-4): rnpA (Q0HD62)
- Shewanella sp. (strain MR-7): rnpA (Q0HPE4)
- Shewanella sp. (strain W3-18-1): rnpA (A1RQF1)
- Shewanella woodyi (strain ATCC 51908 / MS32): rnpA (B1KQ67)
- Shigella boydii serotype 18 (strain CDC 3083-94 / BS512): rnpA (B2TUS4)
- Shigella boydii serotype 4 (strain Sb227): rnpA (Q31UV7)
- Shigella dysenteriae serotype 1 (strain Sd197): rnpA (Q329B4)
- Shigella flexneri: rnpA (P0A7Y9)
- Shigella sonnei (strain Ss046): rnpA (Q3YWB0)
- Shouchella clausii (strain KSM-K16) (Alkalihalobacillus clausii): rnpA (Q5WAG0)
- Sodalis glossinidius (strain morsitans): rnpA (Q2NQ69)
- Staphylococcus aureus: rnpA (P0A0H5)
- Staphylococcus aureus (strain COL): rnpA (Q5HCI2)
- Staphylococcus aureus (strain JH1): rnpA (A6U596)
- Staphylococcus aureus (strain JH9): rnpA (A5IWD8)
- Staphylococcus aureus (strain MRSA252): rnpA (Q6GD91)
- Staphylococcus aureus (strain MSSA476): rnpA (Q6G5W3)
- Staphylococcus aureus (strain MW2): rnpA (P0A0H4)
- Staphylococcus aureus (strain Mu3 / ATCC 700698): rnpA (A7X7A9)
- Staphylococcus aureus (strain Mu50 / ATCC 700699): rnpA (P66688)
- Staphylococcus aureus (strain N315): rnpA (P66689)
- Staphylococcus aureus (strain NCTC 8325 / PS 47): rnpA (Q2FUQ1)
- Staphylococcus aureus (strain USA300 / TCH1516): rnpA (A8YYS2)
- Staphylococcus aureus (strain USA300): rnpA (Q2FDE7)
- Staphylococcus aureus (strain bovine RF122 / ET3-1): rnpA (Q2YZB7)
- Staphylococcus carnosus (strain TM300): rnpA (B9DI94)
- Staphylococcus epidermidis (strain ATCC 12228 / FDA PCI 1200): rnpA (Q8CMN4)
- Staphylococcus epidermidis (strain ATCC 35984 / DSM 28319 / BCRC 17069 / CCUG 31568 / BM 3577 / RP62A): rnpA (Q5HS37)
- Staphylococcus haemolyticus (strain JCSC1435): rnpA (Q4L2Z1)
- Staphylothermus marinus (strain ATCC 43588 / DSM 3639 / JCM 9404 / F1): Smar_0256 (A3DL59), rnp1 (A3DNB5)
- Stenotrophomonas maltophilia (strain R551-3): rnpA (B4SPG1)
- Streptococcus agalactiae serotype III (strain NEM316): rnpA (Q8E6W5)
- Streptococcus agalactiae serotype Ia (strain ATCC 27591 / A909 / CDC SS700): rnpA (Q3K2X6)
- Streptococcus agalactiae serotype V (strain ATCC BAA-611 / 2603 V/R): rnpA (Q8E1E7)
- Streptococcus equi subsp. equi (strain 4047): rnpA (C0M7E1)
- Streptococcus equi subsp. zooepidemicus (strain H70): rnpA (C0MFG8)
- Streptococcus equi subsp. zooepidemicus (strain MGCS10565): rnpA (B4U0S7)
- Streptococcus gordonii (strain Challis / ATCC 35105 / BCRC 15272 / CH1 / DL1 / V288): rnpA (A8AUN9)
- Streptococcus mutans serotype c (strain ATCC 700610 / UA159): rnpA (Q8DVX4)
- Streptococcus pneumoniae (strain 70585): rnpA (C1CA87)
- Streptococcus pneumoniae (strain ATCC 700669 / Spain 23F-1): rnpA (B8ZPA3)
- Streptococcus pneumoniae (strain ATCC BAA-255 / R6): rnpA (Q8DN92)
- Streptococcus pneumoniae (strain CGSP14): rnpA (B2IML6)
- Streptococcus pneumoniae (strain Hungary19A-6): rnpA (B1I998)
- Streptococcus pneumoniae (strain JJA): rnpA (C1CGX2)
- Streptococcus pneumoniae (strain P1031): rnpA (C1CMY8)
- Streptococcus pneumoniae (strain Taiwan19F-14): rnpA (C1CTU8)
- Streptococcus pneumoniae serotype 19F (strain G54): rnpA (B5E2W2)
- Streptococcus pneumoniae serotype 2 (strain D39 / NCTC 7466): rnpA (Q04ID0)
- Streptococcus pneumoniae serotype 4 (strain ATCC BAA-334 / TIGR4): rnpA (Q97NI5)
- Streptococcus pyogenes serotype M1: rnpA (Q9A1J4)
- Streptococcus pyogenes serotype M12 (strain MGAS2096): rnpA (Q1JDN4)
- Streptococcus pyogenes serotype M12 (strain MGAS9429): rnpA (Q1JNK3)
- Streptococcus pyogenes serotype M18 (strain MGAS8232): rnpA (P66691)
- Streptococcus pyogenes serotype M2 (strain MGAS10270): rnpA (Q1JIQ1)
- Streptococcus pyogenes serotype M28 (strain MGAS6180): rnpA (Q48VE1)
- Streptococcus pyogenes serotype M3 (strain ATCC BAA-595 / MGAS315): rnpA (P0DF24)
- Streptococcus pyogenes serotype M3 (strain SSI-1): rnpA (P0DF25)
- Streptococcus pyogenes serotype M4 (strain MGAS10750): rnpA (Q1J8K9)
- Streptococcus pyogenes serotype M49 (strain NZ131): rnpA (B5XJN7)
- Streptococcus pyogenes serotype M5 (strain Manfredo): rnpA (A2RCF8)
- Streptococcus pyogenes serotype M6 (strain ATCC BAA-946 / MGAS10394): rnpA (Q5XDZ0)
- Streptococcus thermophilus (strain ATCC BAA-250 / LMG 18311): rnpA (Q5M2K4)
- Streptococcus thermophilus (strain ATCC BAA-491 / LMD-9): rnpA (Q03IQ0)
- Streptococcus thermophilus (strain CNRZ 1066): rnpA (Q5LY00)
- Streptococcus uberis (strain ATCC BAA-854 / 0140J): rnpA (B9DVV7)
- Streptomyces avermitilis (strain ATCC 31267 / DSM 46492 / JCM 5070 / NBRC 14893 / NCIMB 12804 / NRRL 8165 / MA-4680): rnpA (Q82FE0)
- Streptomyces bikiniensis: rnpA (P25817)
- Streptomyces coelicolor (strain ATCC BAA-471 / A3(2) / M145): rnpA (P48206)
- Streptomyces griseus subsp. griseus (strain JCM 4626 / CBS 651.72 / NBRC 13350 / KCC S-0626 / ISP 5235): rnpA (B1VPE8)
- Stutzerimonas stutzeri (strain A1501) (Pseudomonas stutzeri): rnpA (A4VS84)
- Sulfolobus acidocaldarius (strain ATCC 33909 / DSM 639 / JCM 8929 / NBRC 15157 / NCIMB 11770): rnp4 (Q4JCL6)
- Sulfurisphaera tokodaii (strain DSM 16993 / JCM 10545 / NBRC 100140 / 7) (Sulfolobus tokodaii): rnp1 (P60834), rnp2 (Q975G4), rnp4 (Q96YP3)
- Symbiobacterium thermophilum (strain DSM 24528 / JCM 14929 / IAM 14863 / T): rnpA (Q67J29)
- Synechococcus elongatus (strain ATCC 33912 / PCC 7942 / FACHB-805) (Anacystis nidulans R2): rnpA (Q31MS4)
- Synechococcus sp. (strain ATCC 27144 / PCC 6301 / SAUG 1402/1) (Anacystis nidulans): rnpA (Q5N605)
- Synechococcus sp. (strain CC9902): rnpA (Q3AV41)
- Synechococcus sp. (strain JA-2-3B'a(2-13)) (Cyanobacteria bacterium Yellowstone B-Prime): rnpA (Q2JHS3)
- Synechococcus sp. (strain JA-3-3Ab) (Cyanobacteria bacterium Yellowstone A-Prime): rnpA (Q2JQX0)
- Synechococcus sp. (strain RCC307): rnpA (A5GRN3)
- Synechococcus sp. (strain WH7803): rnpA (A5GN10)
- Synechocystis sp. (strain ATCC 27184 / PCC 6803 / Kazusa): rnpA (Q55005)
- Syntrophobacter fumaroxidans (strain DSM 10017 / MPOB): rnpA (A0LLH1)
- Syntrophomonas wolfei subsp. wolfei (strain DSM 2245B / Goettingen): rnpA (Q0ATU2)
- Syntrophus aciditrophicus (strain SB): rnpA (Q2LSG2)
- Thermoanaerobacter pseudethanolicus (strain ATCC 33223 / 39E) (Clostridium thermohydrosulfuricum): rnpA (B0K8I3)
- Thermoanaerobacter sp. (strain X514): rnpA (B0K5N8)
- Thermobifida fusca (strain YX): rnpA (Q47K73)
- Thermococcus gammatolerans (strain DSM 15229 / JCM 11827 / EJ3): rnp2 (C5A4D6), rnp3 (C5A1N9)
- Thermococcus kodakarensis (strain ATCC BAA-918 / JCM 12380 / KOD1) (Pyrococcus kodakaraensis (strain KOD1)): TK1425 (Q5JH27), rnp1 (Q5JDH8), rnp2 (Q5JJ62), rnp3 (Q5JH47), rnp4 (Q5JEC9)
- Thermococcus onnurineus (strain NA1): TON_0169 (B6YSW7), rnp1 (B6YSM2), rnp2 (B6YV61)
- Thermococcus sibiricus (strain DSM 12597 / MM 739): rnp1 (C6A168), rnp2 (C6A460), rnp4 (C6A4A4)
- Thermodesulfovibrio yellowstonii (strain ATCC 51303 / DSM 11347 / YP87): THEYE_A0318 (B5YIK6)
- Thermofilum pendens (strain DSM 2475 / Hrk 5): rnp1 (A1RXG4)
- Thermoplasma acidophilum (strain ATCC 25905 / DSM 1728 / JCM 9062 / NBRC 15155 / AMRC-C165): rnp1 (P60835), rnp4 (Q9HLQ1)
- Thermoplasma volcanium (strain ATCC 51530 / DSM 4299 / JCM 9571 / NBRC 15438 / GSS1): rnp1 (Q97BW8), rnp4 (Q97C23)
- Thermotoga maritima (strain ATCC 43589 / DSM 3109 / JCM 10099 / NBRC 100826 / MSB8): rnpA (Q9X1H4)
- Thermotoga petrophila (strain ATCC BAA-488 / DSM 13995 / JCM 10881 / RKU-1): rnpA (A5IMC2)
- Thermotoga sp. (strain RQ2): rnpA (B1LBK1)
- Thermus aquaticus: rnpA (Q7X5L4)
- Thermus brockianus: rnpA (Q7X5L6)
- Thermus filiformis: rnpA (Q7X5L2)
- Thermus oshimai: rnpA (Q7X5L0)
- Thermus scotoductus: rnpA (Q7X5K8)
- Thermus thermophilus (strain ATCC 27634 / DSM 579 / HB8): rnpA (Q7X5K6)
- Thermus thermophilus (strain ATCC BAA-163 / DSM 7039 / HB27): rnpA (Q72LI2)
- Thioalkalivibrio sulfidiphilus (strain HL-EbGR7): rnpA (B8GRD3)
- Trichormus variabilis (strain ATCC 29413 / PCC 7937) (Anabaena variabilis): rnpA (Q3M7J6)
- Ureaplasma parvum serovar 3 (strain ATCC 27815 / 27 / NCTC 11736): rnpA (B1AJP4)
- Ureaplasma parvum serovar 3 (strain ATCC 700970): rnpA (Q9PPN6)
- Ureaplasma urealyticum serovar 10 (strain ATCC 33699 / Western): rnpA (B5ZCB8)
- Vesicomyosocius okutanii subsp. Calyptogena okutanii (strain HA): rnpA (A5CVI0)
- Vibrio campbellii (strain ATCC BAA-1116): rnpA (A7N1E4)
- Vibrio cholerae serotype O1 (strain ATCC 39315 / El Tor Inaba N16961): rnpA (Q9KVY2)
- Vibrio cholerae serotype O1 (strain ATCC 39541 / Classical Ogawa 395 / O395): rnpA (A5F483)
- Vibrio cholerae serotype O1 (strain M66-2): rnpA (C3LP79)
- Vibrio parahaemolyticus serotype O3:K6 (strain RIMD 2210633): rnpA (Q87TR4)
- Vibrio vulnificus (strain CMCP6): rnpA (Q8DDI3)
- Vibrio vulnificus (strain YJ016): rnpA (Q7MQK4)
- Xanthomonas campestris pv. campestris (strain 8004): rnpA (Q4UNK7)
- Xanthomonas campestris pv. campestris (strain ATCC 33913 / DSM 3586 / NCPPB 528 / LMG 568 / P 25): rnpA (Q8P337)
- Xanthomonas campestris pv. campestris (strain B100): rnpA (B0RMM7)
- Xanthomonas citri pv. citri (strain 306): rnpA (Q8PEH6)
- Xanthomonas euvesicatoria pv. vesicatoria (strain 85-10) (Xanthomonas campestris pv. vesicatoria): rnpA (Q3BLZ6)
- Xanthomonas oryzae pv. oryzae (strain MAFF 311018): rnpA (Q2NX51)
- Xylella fastidiosa (strain 9a5c): rnpA (Q9P9U0)
- Xylella fastidiosa (strain Temecula1 / ATCC 700964): rnpA (Q879S2)
- Yersinia enterocolitica serotype O:8 / biotype 1B (strain NCTC 13174 / 8081): rnpA (A1JT84)
- Yersinia pestis: rnpA (Q8Z9U4)
- Yersinia pestis (strain Pestoides F): rnpA (A4TSL3)
- Yersinia pestis bv. Antiqua (strain Antiqua): rnpA (Q1C0B6)
- Yersinia pestis bv. Antiqua (strain Nepal516): rnpA (Q1CCJ6)
- Yersinia pseudotuberculosis serotype I (strain IP32953): rnpA (Q663S9)
- Yersinia pseudotuberculosis serotype O:1b (strain IP 31758): rnpA (A7FPB9)
